Pathway: L-histidine biosynthesis
Organism: Corynebacterium efficiens (strain DSM 44549 / YS-314 / AJ 12310 / JCM 11189 / NBRC 100395)

Class: Amino-acid biosynthesis

Sub-pathway: L-histidine from 5-phospho-alpha-D-ribose 1-diphosphate
Step 1 of 9: ATP phosphoribosyltransferase, gene hisG (CE1634), UniProt Q8FTD5, EC 2.4.2.17
  1-(5-phospho-beta-D-ribosyl)-ATP + diphosphate = 5-phospho-alpha-D-ribose 1-diphosphate + ATP [RHEA:18473]
  Cofactors: Mg(2+)
  Regulation: Feedback inhibited by histidine.
  Location: Cytoplasm
  Function: Catalyzes the condensation of ATP and 5-phosphoribose 1-diphosphate to form N'-(5'-phosphoribosyl)-ATP (PR-ATP). Has a crucial role in the pathway because the rate of histidine biosynthesis seems to be controlled primarily by regulation of HisG enzymatic activity.
  Evidence for the pathway: by sequence model
Step 2 of 9: Phosphoribosyl-ATP pyrophosphatase, gene hisE (CE1635), UniProt Q8FTD4, EC 3.6.1.31
  1-(5-phospho-beta-D-ribosyl)-ATP + H2O = 1-(5-phospho-beta-D-ribosyl)-5'-AMP + diphosphate + H(+) [RHEA:22828]
  Location: Cytoplasm
  Evidence for the pathway: by sequence model
Step 3 of 9: Phosphoribosyl-AMP cyclohydrolase, gene hisI (CE1993), UniProt Q8FP00, EC 3.5.4.19
  1-(5-phospho-beta-D-ribosyl)-5'-AMP + H2O = 1-(5-phospho-beta-D-ribosyl)-5-[(5-phospho-beta-D-ribosylamino)methylideneamino]imidazole-4-carboxamide [RHEA:20049]
  Cofactors: Mg(2+), Zn(2+)
  Location: Cytoplasm
  Evidence for the pathway: by sequence model
Step 4 of 9: 1-(5-phosphoribosyl)-5-[(5-phosphoribosylamino)methylideneamino] imidazole-4-carboxamide isomerase, gene hisA (CE1996), UniProt Q8FNZ7, EC 5.3.1.16
  1-(5-phospho-beta-D-ribosyl)-5-[(5-phospho-beta-D-ribosylamino)methylideneamino]imidazole-4-carboxamide = 5-[(5-phospho-1-deoxy-D-ribulos-1-ylimino)methylamino]-1-(5-phospho-beta-D-ribosyl)imidazole-4-carboxamide [RHEA:15469]
  Location: Cytoplasm
  Evidence for the pathway: by sequence model
Step 5 of 9: Imidazole glycerol phosphate synthase subunit HisF, gene hisF (CE1994), UniProt Q8FNZ9, EC 4.3.2.10
  5-[(5-phospho-1-deoxy-D-ribulos-1-ylimino)methylamino]-1-(5-phospho-beta-D-ribosyl)imidazole-4-carboxamide + L-glutamine = D-erythro-1-(imidazol-4-yl)glycerol 3-phosphate + 5-amino-1-(5-phospho-beta-D-ribosyl)imidazole-4-carboxamide + L-glutamate + H(+) [RHEA:24793]
  Location: Cytoplasm
  Evidence for the pathway: by sequence model
Step 5 of 9: Imidazole glycerol phosphate synthase subunit HisH, gene hisH (CE1997), UniProt Q8FNZ6, EC 4.3.2.10, 3.5.1.2
  5-[(5-phospho-1-deoxy-D-ribulos-1-ylimino)methylamino]-1-(5-phospho-beta-D-ribosyl)imidazole-4-carboxamide + L-glutamine = D-erythro-1-(imidazol-4-yl)glycerol 3-phosphate + 5-amino-1-(5-phospho-beta-D-ribosyl)imidazole-4-carboxamide + L-glutamate + H(+) [RHEA:24793]
  L-glutamine + H2O = L-glutamate + NH4(+) [RHEA:15889]
  Location: Cytoplasm
  Function: IGPS catalyzes the conversion of PRFAR and glutamine to IGP, AICAR and glutamate. The HisH subunit catalyzes the hydrolysis of glutamine to glutamate and ammonia as part of the synthesis of IGP and AICAR. The resulting ammonia molecule is channeled to the active site of HisF.
  Evidence for the pathway: by sequence model
Step 6 of 9: Imidazoleglycerol-phosphate dehydratase, gene hisB (CE2001), UniProt Q8FNZ2, EC 4.2.1.19
  D-erythro-1-(imidazol-4-yl)glycerol 3-phosphate = 3-(imidazol-4-yl)-2-oxopropyl phosphate + H2O [RHEA:11040]
  Location: Cytoplasm
  Evidence for the pathway: by sequence model
Step 7 of 9: Histidinol-phosphate aminotransferase, gene hisC (CE2002), UniProt Q8FNZ1, EC 2.6.1.9
  L-histidinol phosphate + 2-oxoglutarate = 3-(imidazol-4-yl)-2-oxopropyl phosphate + L-glutamate [RHEA:23744]
  Cofactors: pyridoxal 5'-phosphate
Step 9 of 9: Histidinol dehydrogenase, gene hisD (CE2003), UniProt Q8FNZ0, EC 1.1.1.23
  L-histidinol + 2 NAD(+) + H2O = L-histidine + 2 NADH + 3 H(+) [RHEA:20641]
  Cofactors: Zn(2+)
  Function: Catalyzes the sequential NAD-dependent oxidations of L-histidinol to L-histidinaldehyde and then to L-histidine.
  Evidence for the pathway: by sequence model
